EC 2.7.7.6: DNA-directed RNA polymerase (BRENDA) (part 8 of 10)
Reaction: nucleoside triphosphate + RNAn = diphosphate + RNAn+1

Protein in Thermotoga maritima: studied in [Palm 1993]
Substrates and products in Thermotoga maritima: nucleoside triphosphate + RNAn -> diphosphate + RNAn+1 (the enzyme requires DNA as template) [Palm 1993]; nucleoside triphosphate + RNAn -> diphosphate + RNAn+1 (the enzyme is highly active with poly dAT or T7 phage DNA as template) [Palm 1993]
Subunits in Thermotoga maritima: beta,beta,sigma,alpha occur with a stoichiometric ratio of 1:1:1:2, x * 184000 + x * 141000 + x * 55000 + x * 45000, SDS-PAGE [Palm 1993]
Molecular weight in Thermotoga maritima: 45000 Da (beta,beta,sigma,alpha occur with a stoichiometric ratio of 1:1:1:2, x * 184000 + x * 141000 + x * 55000 + x * 45000, SDS-PAGE) [Palm 1993]; 55000 Da (beta,beta,sigma,alpha occur with a stoichiometric ratio of 1:1:1:2, x * 184000 + x * 141000 + x * 55000 + x * 45000, SDS-PAGE) [Palm 1993]; 141000 Da (beta,beta,sigma,alpha occur with a stoichiometric ratio of 1:1:1:2, x * 184000 + x * 141000 + x * 55000 + x * 45000, SDS-PAGE) [Palm 1993]; 184000 Da (beta,beta,sigma,alpha occur with a stoichiometric ratio of 1:1:1:2, x * 184000 + x * 141000 + x * 55000 + x * 45000, SDS-PAGE) [Palm 1993]
Cloning in Thermotoga maritima: the genes for the large subunits beta and beta are cloned and sequenced. MW for beta and beta, calculated from nucleotide sequence is 190522 Da and 143139 Da [Palm 1993]

Protein in Leishmania major: studied in [Martinez-Calvillo 2007]
Natural substrates and products in Leishmania major: RNAP II participates in the generation of mRNAs and most of the small nuclear RNAs, while RNAP III synthesizes small essential RNAs, such as tRNAs, 5S rRNA and some snRNAs [Martinez-Calvillo 2007]
Substrates and products in Leishmania major: nucleoside triphosphate + RNAn -> diphosphate + RNAn+1 [Martinez-Calvillo 2007]
Source tissue in Leishmania major: promastigote [Martinez-Calvillo 2007]
Purification in Leishmania major: IgG-Sepharose beads chromatography [Martinez-Calvillo 2007]
Names used in Leishmania major: RNA polymerase II complex [Martinez-Calvillo 2007]; RNA polymerase III complex [Martinez-Calvillo 2007]; RNAP II (consists of seven subunits: RPB1, RPB2, RPB3, RPB5, RPB7, RPB10, and RPB1) [Martinez-Calvillo 2007]; RNAP III (consists of subunits RPC1 (C160), RPC2 (C128), RPC3 (C82), RPC4 (C53), RPC5 (C37), RPC6 (C34), RPC9 (C17), RPAC1 (AC40), and RPAC2 (AC19)) [Martinez-Calvillo 2007]

Protein in Leishmania sp.: studied in [Sadhukhan 1997]
Substrates and products in Leishmania sp.: nucleoside triphosphate + RNAn -> diphosphate + RNAn+1 (the enzyme requires DNA as template) [Sadhukhan 1997]
Inhibitors (-) in Leishmania sp.: alpha-amanithin [Sadhukhan 1997]
Source tissue in Leishmania sp.: promastigote [Sadhukhan 1997]
Subunits in Leishmania sp.: the most probably subunit structure for the enzyme is the following: 154000 + 104000 + 77000 + 64000 + 52000 + 48000 + 46000 + 45000 + 39000 [Sadhukhan 1997]
Molecular weight in Leishmania sp.: 480000 Da (glycerol gradient centrifugation) [Sadhukhan 1997]; 562000 Da (non-denaturing gel filtration) [Sadhukhan 1997]; 583000 Da (gel filtration) [Sadhukhan 1997]

Protein in Enterobacteria phage T3: studied in [Paschal 2008]
Natural substrates and products in Enterobacteria phage T3: nucleoside triphosphate + RNAn -> diphosphate + RNAn+1 (template is DNA) [Paschal 2008]
Metals and ions in Enterobacteria phage T3: Mg2+ (required) [Paschal 2008]
pH optimum in Enterobacteria phage T3: 7.5 (assay at) [Paschal 2008]
Temperature optimum in Enterobacteria phage T3: 37 °C (assay at) [Paschal 2008]
Cloning in Enterobacteria phage T3: construction of plasmids with polylinker cloning sites adjacent to the RNA polymerase promoter [Paschal 2008]
Application in Enterobacteria phage T3: synthesis (the enzyme is useful for in vitro transcription reactions to produce preparative quantities of transcribed RNAand labeled RNA probes, transcripts thousands of nucleotides in length, as are the major applications of these reactions, method evaluation, overview. Phage T3 RNA polymerase is an extremely processive enzyme in high-yield transcription of DNA sequences inserted downstream from the corresponding T3 promoter, applications overview) [Paschal 2008]
Names used in Enterobacteria phage T3: DNA-dependent RNA polymerase [Paschal 2008]

Protein in Zindervirus SP6: studied in [Paschal 2008]
Natural substrates and products in Zindervirus SP6: nucleoside triphosphate + RNAn -> diphosphate + RNAn+1 (template is DNA) [Paschal 2008]
Metals and ions in Zindervirus SP6: Mg2+ (required) [Paschal 2008]
pH optimum in Zindervirus SP6: 7.5 (assay at) [Paschal 2008]
Temperature optimum in Zindervirus SP6: 37 °C (assay at) [Paschal 2008]
Cloning in Zindervirus SP6: construction of plasmids with polylinker cloning sites adjacent to the RNA polymerase promoter [Paschal 2008]
Application in Zindervirus SP6: synthesis (the enzyme is useful for in vitro transcription reactions to produce preparative quantities of transcribed RNAand labeled RNA probes, transcripts thousands of nucleotides in length, as are the major applications of these reactions, method evaluation, overview. Phage SP6 RNA polymerase is an extremely processive enzyme in high-yield transcription of DNA sequences inserted downstream from the corresponding SP6 promoter, applications overview) [Paschal 2008]
Names used in Zindervirus SP6: DNA-dependent RNA polymerase [Paschal 2008]

Protein in Danio rerio: studied in [Chen 2009]
Natural substrates and products in Danio rerio: nucleoside triphosphate + RNAn -> diphosphate + RNAn+1 (transcription elongation as a critical regulatory step in addition to initiation) [Chen 2009]
Substrates and products in Danio rerio: nucleoside triphosphate + RNAn -> diphosphate + RNAn+1 [Chen 2009]
Activators (+) in Danio rerio: Spt5 (the large subunit of the DRB sensitivity-inducing factor, DSIF, represses or activates RNAPII elongation in vitro. CTR1 and CTR2CT, the two repeat-containing regions constituting the C-terminus of Spt5, play a redundant role in repressing RNAPII elongation in vivo, overview. Mutant NSpt5, lacking the C-terminus, directly associates with hsp70-4 chromatin in vivo and increases the occupancy of RNAPII, positive transcription elongation factor b, histone H3 Lys 4 trimethylation, and surprisingly, the negative elongation factor A at the locus, indicating a direct action of NSpt5 on the elongation repressed locus, nuclear extracts containing the constitutively active P-TEFb and WT DSIF lead to a time-dependent increase of the long, promoter-distal RNase T1-resistant products, reflecting the elongation stimulatory activity of Spt5, overview) [Chen 2009]
Inhibitors (-) in Danio rerio: Spt5 (the large subunit of the DRB sensitivity-inducing factor, DSIF, represses or activates RNAPII elongation in vitro. CTR1 and CTR2CT, the two repeat-containing regions constituting the C-terminus of Spt5, play a redundant role in repressing RNAPII elongation in vivo, overview. Mutant NSpt5, lacking the C-terminus, directly associates with hsp70-4 chromatin in vivo and increases the occupancy of RNAPII, positive transcription elongation factor b, histone H3 Lys 4 trimethylation, and surprisingly, the negative elongation factor A at the locus, indicating a direct action of NSpt5 on the elongation repressed locus, nuclear extracts containing the constitutively active P-TEFb and WT DSIF lead to a time-dependent increase of the long, promoter-distal RNase T1-resistant products, reflecting the elongation stimulatory activity of Spt5, overview) [Chen 2009]
Localisation in Danio rerio: nucleus [Chen 2009]
Names used in Danio rerio: RNA polymerase II [Chen 2009]; RNAPII [Chen 2009]

Protein in Thermococcus onnurineus: TON_0309 (B6YTA7) (gene TON-0309) [Ho 2014]
Natural substrates and products in Thermococcus onnurineus: nucleoside triphosphate + RNAn -> diphosphate + RNAn+1 [Ho 2014]
Function in Thermococcus onnurineus: physiological function (RNA polymerase plays a crucial role in gene expression in all organisms. It is a multiprotein complex that produces primary transcript RNA from a DNA template) [Ho 2014]
Crystal structure in Thermococcus onnurineus: purified recombinant DNA-directed RNA polymerase subunit L, hanging drop vapour diffusion method, mixing of 15 mg/ml protein in a buffer consisting of 25 mM Tris-HCl, pH 7.5, 15 mM NaCl, 3 mM 2-mercaptoethanol, with 500 nl reservoir solution containing 0.2 M lithium sulfate, 21% w/v PEG 3350, 15% v/v MPD, 0.1 M imidazole-HCl, pH 6.0, and equilibration against 0.07 ml of reservoir solution, 10-14°C, X-ray diffraction structure determination and analysis at 2.1 A resolution [Ho 2014]
Cloning in Thermococcus onnurineus: gene TON-0309 encoding DNA-directed RNA polymerase subunit L, recombinant overexpression of subunit L in Escherichia coli strain BL21(DE3) [Ho 2014]
Purification in Thermococcus onnurineus: recombinant RNAP subunit L from Escherichia coli strain BL21(DE3) by anion exchange chromatography and ultrafiltration [Ho 2014]
Names used in Thermococcus onnurineus: RNA polymerase [Ho 2014]; RNAP [Ho 2014]

Protein in Lamium: genes rpoA, rpoB, rpoC1, and rpoC2 encoding the enzyme subunits [Krawczyk 2013]
Function in Lamium: evolution (the rpo genes that encode the enzyme subunits, rpoA, rpoB, rpoC1, and rpoC2, are relatively rapidly evolving sequences. Determination of the rate of the molecular evolution of rpo genes and to evaluation as phylogenetic markers on the example of the genus Lamium, Lamiaceae, represented by 66 specimens. Distribution of substitution rates across rpo genes as calculated in HyPhy using the GTR model of evolution, overview. The process of evolution of the RNA polymerase type I enzyme in genus Lamium is due not only to the genetic drift) [Krawczyk 2013]; physiological function (RNA polymerase type I (plastid-encoded polymerase, PEP) is one of the key chloroplast enzymes) [Krawczyk 2013]
Localisation in Lamium: chloroplast [Krawczyk 2013]
Cloning in Lamium: genes rpoA, rpoB, rpoC1, and rpoC2 encoding the enzyme subunits, DNA and amino acid sequence determination and analysis, phylogenetic analysis, number of sites containing synonymous and nonsynonymous substitutions, overview [Krawczyk 2013]
Application in Lamium: diagnostics (evaluation of rpo genes as phylogenetic markers on the example of the genus Lamium, Lamiaceae. The most promising phylogenetic marker is the rpoA gene, while the least useful gene appears to be rpoC1) [Krawczyk 2013]
Names used in Lamium: DNA-dependent RNA polymerase I [Krawczyk 2013]; plastid-encoded polymerase [Krawczyk 2013]

Protein in Escherichia coli K-12: several strains, gene rpoA [Klein-Marcuschamer 2009]
Variants in Escherichia coli K-12: E244stop (random mutagenesis, identification of mutant L33, a truncated protein that lacks the C-terminal alpha-subunit, alphaCTD, but is capable of being assembled into the RNAP and carrying out transcription, while it does not respond to signals in the DNA or from protein effectors, overview. The mutant grows faster and exhibits a higher accumulated cell mass than the wild-type in the presence of butanol, phenotype, overview) [Klein-Marcuschamer 2009]; V257F/L281P (random mutagenesis, the rpoA14 mutant shows mutations of the C-terminal alpha-subunit, phenotype, overview) [Klein-Marcuschamer 2009]; V257R (random mutagenesis, the rpoA22 mutant shows a mutation of the C-terminal alpha-subunit, phenotype, overview) [Klein-Marcuschamer 2009]
Cloning in Escherichia coli K-12: gene rpoA, library screening [Klein-Marcuschamer 2009]
Names used in Escherichia coli K-12: RNA polymerase [Klein-Marcuschamer 2009]; RNAP [Klein-Marcuschamer 2009]

Protein in Archaeoglobus fulgidus: studied in [Hirata 2009]
Metals and ions in Archaeoglobus fulgidus: Iron (RNA polymerase is a member of the iron-sulfur cluster protein family and contains two 4Fe-4S cluster binding motifs) [Hirata 2009]
Activators (+) in Archaeoglobus fulgidus: the archaeal Pol II-like transcription apparatus requires the general transcription factors TBP, TFB, TFE and TFS [Hirata 2009]
Crystal structure in Archaeoglobus fulgidus: crystal structure determination [Hirata 2009]
Names used in Archaeoglobus fulgidus: RNA polymerase is a member of the iron-sulfur cluster protein family [Hirata 2009]; RNA polymerase [Hirata 2009]; RNAP [Hirata 2009]

Protein in Drosophila melanogaster: studied in [Ardehali 2009]
Activators (+) in Drosophila melanogaster: the enzyme complex requires multiple transcription factors and protein interactions for activity, e.g. Spt6, overview [Ardehali 2009]; Spt6 (transcription factor, Pol II shows a broad requirement for essential Spt6 during different stages of development, e.g. for for maximal recruitment of Paf1 and Spt5 to transcriptionally active Hsp70. Spt6 interacts with both nucleosome structure and Pol II, it has a role in elongation, directed RNAi knock-down of Spt6 reduces the elongation rate, the Spt6-dependent effect on elongation rate persists during steady-state-induced transcription, reducing the elongation rate from about 1100 to 500 bp/min. Stimulation of Pol II elongation rate by Spt6 is not mediated through transcription factor TFIIS) [Ardehali 2009]
Source tissue in Drosophila melanogaster: S2 cell [Ardehali 2009]; salivary gland [Ardehali 2009]
Names used in Drosophila melanogaster: Pol II [Ardehali 2009]; RNA polymerase II [Ardehali 2009]

Protein in Selaginella moellendorffii: B2RFX8 (single phage-type RNA polymerase gene rpoT) [Yin 2009]
Localisation in Selaginella moellendorffii: mitochondrion (N-terminal transit peptide of SmRpoT confers enzyme targeting to mitochondria) [Yin 2009]; no evidence that Selaginella may contain a nuclear-encoded phage-type chloroplast RNA polymerase [Yin 2009]
Source tissue in Selaginella moellendorffii: leaf [Yin 2009]
Cloning in Selaginella moellendorffii: gene rpoT, single copy gene, DNA and amino acid sequence determination and analysis, sequence comparisons, genetic structure and phylogenetic analysis, N-terminal transit peptide of SmRpoT confers targeting of green fluorescent-tagged protein exclusively to mitochondria after transient expression in Arabidopsis thaliana and Selaginella moellendorffii protoplasts [Yin 2009]
Names used in Selaginella moellendorffii: RNA polymerase [Yin 2009]; RpoT [Yin 2009]

Protein in Caldivirga maquilingensis / Emiliania huxleyi / Thermofilum pendens: studied in [Kwapisz 2008]
Function in Caldivirga maquilingensis / Emiliania huxleyi / Thermofilum pendens: structure-based analysis of the evolution of archaeal and eukaryotic DNA-dependent RNA polymerases, overview [Kwapisz 2008]
Subunits in Caldivirga maquilingensis / Emiliania huxleyi / Thermofilum pendens: secondary structure and organization of multi-subunit DNA-dependent RNA polymerases, overview. The Rpb8/G RNA polymerase subunit is restricted to eukaryotes and Crenarchaea [Kwapisz 2008]
Names used in Caldivirga maquilingensis / Emiliania huxleyi / Thermofilum pendens: DNA-dependent RNA polymerase [Kwapisz 2008]; Pol I [Kwapisz 2008]; Pol II [Kwapisz 2008]; pol III [Kwapisz 2008]

Protein in Cenarchaeum symbiosum / Nitrosopumilus maritimus: studied in [Kwapisz 2008]
Subunits in Cenarchaeum symbiosum / Nitrosopumilus maritimus: secondary structure and organization of multi-subunit DNA-dependent RNA polymerases, overview. The Rpb8/G RNA polymerase subunit is restricted to eukaryotes and Crenarchaea [Kwapisz 2008]
Crystal structure in Cenarchaeum symbiosum / Nitrosopumilus maritimus: structure-based analysis of the evolution of archaeal and eukaryotic DNA-dependent RNA polymerases, overview [Kwapisz 2008]
Names used in Cenarchaeum symbiosum / Nitrosopumilus maritimus: DNA-dependent RNA polymerase [Kwapisz 2008]; Pol I [Kwapisz 2008]; Pol II [Kwapisz 2008]; pol III [Kwapisz 2008]

Protein in Nanoarchaeum equitans: studied in [Kwapisz 2008]
Function in Nanoarchaeum equitans: structure-based analysis of the evolution of archaeal and eukaryotic DNA-dependent RNA polymerases, overview [Kwapisz 2008]
Subunits in Nanoarchaeum equitans: secondary structure and organization of multi-subunit DNA-dependent RNA polymerases, overview. The Rpb8/G RNA polymerase subunit is restricted to eukaryotes and Crenarchaea. The enzyme lacks the G subunit [Kwapisz 2008]
Names used in Nanoarchaeum equitans: DNA-dependent RNA polymerase [Kwapisz 2008]; Pol I [Kwapisz 2008]; Pol II [Kwapisz 2008]; pol III [Kwapisz 2008]

Protein in Clostridioides difficile: studied in [Mani 2006]
Function in Clostridioides difficile: physiological function (RNA polymerase binds to the promoter regions of the gdh, rrnC, and rrnE genes encoding glutamate dehydrogenase and rRNA and activates their transcription) [Mani 2006]
Subunits in Clostridioides difficile: multimer (x * 130000, beta-subunit, plus x * 140000, beta'-subunit, SDS-PAGE) [Mani 2006]
Molecular weight in Clostridioides difficile: 130000 Da (x * 130000, beta-subunit, plus x * 140000, beta-subunit, SDS-PAGE) [Mani 2006]; 140000 Da (x * 130000, beta-subunit, plus x * 140000, beta-subunit, SDS-PAGE) [Mani 2006]
Purification in Clostridioides difficile: partial [Mani 2006]
Application in Clostridioides difficile: synthesis (development of an in vitro transcription system that accurately initiates transcription from bona fide promoters of the Peptoclostridium difficile glutamate dehydrogenase gene and rRNA genes rrnC and rrnE operons) [Mani 2006]

Protein in Mycobacterium tuberculosis: rpoB (P9WGY9), rpoC (P9WGY7), rpoA (P9WGZ1), rpoZ (P9WGY5), sigA (P9WGI1) (P9WGY9: subunit beta, P9WGY7: subunit beta', P9WGZ1: subunit alpha, P9WGY5: omega subunit, P9WGI1: sigma factor SigA, the RNAP catalytic core consists of 2 alpha, 1 beta, 1 beta' and 1 omega subunit. When a sigma factor is associated with the core the holoenzyme is formed, which can initiate transcription) [Lilic 2020]
Inhibitors (-) in Mycobacterium tuberculosis: rifampicin [Lilic 2020]; sorangicin A (inhibits the wild-type and mutant (S447/S456L) RNA polymerase through different mechanisms. It has a better pharmacokinetic profile than rifampicin, making it a suitable starting molecule to design drugs to be used for the treatment of tuberculosis patients with comorbidities who require multiple medications) [Lilic 2020]
IC50 in Mycobacterium tuberculosis: 0.00001 mM for rifampicin (pH 7.9, 37°C) [Lilic 2020]; 0.000033 mM for sorangicin A (pH 7.9, 37°C) [Lilic 2020]
Function in Mycobacterium tuberculosis: drug target (sorangicin A inhibits the wild-type and mutant RNA polymerase through different mechanisms. It has a better pharmacokinetic profile than rifampicin, making it a suitable starting molecule to design drugs to be used for the treatment of tuberculosis patients with comorbidities who require multiple medications) [Lilic 2020]
Crystal structure in Mycobacterium tuberculosis: hanging drop vapor diffusion [Lilic 2020]

Protein in Triticum aestivum: studied in [de Mercoyrol 1992]
Substrates and products in Triticum aestivum: nucleoside triphosphate + RNAn -> diphosphate + RNAn+1 (higher error ratios in transcription by RNA polymerase II are observed in the presence of Mn2+ compared to Mg2+. RNA polymerase II is able to elongate a primer with a 3'-terminal mismatch and thus to incorporate the mismatched nucleotide stable in the nascent RNA) [de Mercoyrol 1992]; nucleoside triphosphate + RNAn -> diphosphate + RNAn+1 (the enzyme requires DNA as template) [de Mercoyrol 1992]
Metals and ions in Triticum aestivum: Mg2+ (higher error ratios in transcription by RNA polymerase II are observed in the presence of Mn2+ compared to Mg2+) [de Mercoyrol 1992]; Mn2+ (higher error ratios in transcription by RNA polymerase II are observed in the presence of Mn2+ compared to Mg2+) [de Mercoyrol 1992]
Source tissue in Triticum aestivum: germ [de Mercoyrol 1992]

Protein in Stigmatella aurantiaca: studied in [Heidelbach 1992]
Substrates and products in Stigmatella aurantiaca: nucleoside triphosphate + RNAn -> diphosphate + RNAn+1 (the enzyme requires DNA as template) [Heidelbach 1992]
Subunits in Stigmatella aurantiaca: x * 146000, beta and beta comigrate, + x * 105000, main sigma factor, + x * 40000, alpha, SDS-PAGE [Heidelbach 1992]
Molecular weight in Stigmatella aurantiaca: 40000 Da (x * 146000, beta and beta comigrate, + x * 105000, main sigma factor, + x * 40000, alpha, SDS-PAGE) [Heidelbach 1992]; 105000 Da (x * 146000, beta and beta comigrate, + x * 105000, main sigma factor, + x * 40000, alpha, SDS-PAGE) [Heidelbach 1992]; 146000 Da (x * 146000, beta and beta comigrate, + x * 105000, main sigma factor, + x * 40000, alpha, SDS-PAGE) [Heidelbach 1992]

Protein in Aquifex pyrophilus: studied in [Klenk 1999]
Substrates and products in Aquifex pyrophilus: nucleoside triphosphate + RNAn -> diphosphate + RNAn+1 (the enzyme requires DNA as template) [Klenk 1999]
Thermal stability in Aquifex pyrophilus: 80 °C (15 min, 2% loss of activity) [Klenk 1999]; 95 °C (15 min, 50% loss of activity) [Klenk 1999]; 100 °C (15 min, 65% loss of activity) [Klenk 1999]
Cloning in Aquifex pyrophilus: genes for the subunits beta and beta [Klenk 1999]

Protein in Shewanella violacea: a deep-sea piezophilic bacterium, genes rpoE2 and rpoE3 [Kawano 2009]
Subunits in Shewanella violacea: x * 25608, RpoE2, sequence calculation, x * 20103, RpoE3, sequence calculation [Kawano 2009]
Molecular weight in Shewanella violacea: 20103 Da (x * 25608, RpoE2, sequence calculation, x * 20103, RpoE3, sequence calculation) [Kawano 2009]; 25608 Da (x * 25608, RpoE2, sequence calculation, x * 20103, RpoE3, sequence calculation) [Kawano 2009]
Cloning in Shewanella violacea: genes rpoE2 and rpoE3, phage library screening, DNA and amino acid sequence determination and analysis, genetic organization and associated sigma factors, phylogenetic analysis of the sigma factors, overview [Kawano 2009]
Names used in Shewanella violacea: RNA polymerase [Kawano 2009]

Protein in Nonomuraea gerenzanensis: two RNA polymerase paralogues rpoB(S) and rpoB(R) [Tala 2009]
Natural substrates and products in Nonomuraea gerenzanensis: the two rpoB paralogues, rpoB(S) and rpoB(R), are two functionally distinct and developmentally regulated RNA polymerases, overview. A five amino acid substitutions located within or close to the so-called rifampin resistance clusters of rpoB(R) plays a key role in fundamental activities of the RNA polymerase. The rpoB(R)-specific missense mutation H426N is essential for the activation of secondary metabolism, molecular mechanism, overview [Tala 2009]
Activators (+) in Nonomuraea gerenzanensis: mechanism of activation of antibiotic biosynthesis by Nonomuraea rpoB(R), overview [Tala 2009]
Expression in Nonomuraea gerenzanensis: up-regulated (expression of rpoB(R) increases after transition to stationary phase due to five amino acid substitutions located within or close to the so-called rifampin resistance clusters that play a key role in fundamental activities of RNA polymerase) [Tala 2009]
Variants in Nonomuraea gerenzanensis: H426N (the rpoB(R)-specific missense mutation is essential for the activation of secondary metabolism, molecular mechanism, overview) [Tala 2009]
Cloning in Nonomuraea gerenzanensis: rpoB(R) markedly activates antibiotic biosynthesis in the wild-type Streptomyces lividans strain 1326 and also in strain KO-421, a relaxed mutant unable to produce ppGpp, phenotypes, overview [Tala 2009]

Protein in Sus scrofa: studied in [Cummins 2008]
Localisation in Sus scrofa: nucleus [Cummins 2008]
Source tissue in Sus scrofa: swine testicular cell line (ATCC, CRL-1746) [Cummins 2008]
Cloning in Sus scrofa: identification and sequencing of the SK7 promoter, sequence comparison of the porcine SK7 snRNA with sequences from other organisms, overview [Cummins 2008]
Names used in Sus scrofa: pol III [Cummins 2008]; RNA polymerase III [Cummins 2008]

Protein in Acanthamoeba polyphaga Mimivirus: MIMI_R209 (Q5UQ32), L244 (E3VZD2) (subunit 6 and subunit beta) [Sharma 2014]
Function in Acanthamoeba polyphaga Mimivirus: DNA-dependent RNA polymerase (RNAP) genes are universal in microbes and conserved in giant viruses and may replace rDNA for identifying microbes [Sharma 2014]
Cloning in Acanthamoeba polyphaga Mimivirus: RNAPsubunit 2, RNAP2, DNA and amino acid sequence determination and analysis, detailed phylogenetic analysis and tree. Reconstruction of putative ancestral RNAP2 from the genome of eukaryote Hydra magnipapillata and Phytophthora parasitica using viral RNAP2, detection of megaviruse DNAs that are integrated into eukaryote genomes and misclassified [Sharma 2014]
Application in Acanthamoeba polyphaga Mimivirus: molecular biology (usage of enzyme RNAP to systematically decipher the black matter and identify giant viruses. As they lack ribosomal genes, these giant viruses are not part of the rDNA tree. A relevant alternative to rDNA for microbe identification are DNA-dependent RNA polymerase (RNAP) genes. They are more refractory to lateral gene transfers and usually present in a single copy in genomes, which avoids recombination and issues related to divergence between copies) [Sharma 2014]
Names used in Acanthamoeba polyphaga Mimivirus: RNAP [Sharma 2014]; RNAP2 [Sharma 2014]

Protein in Phaeocystis globosa virus: R4THW7, R4TFI0 (DNA-directed RNA polymerase II subunit RPB6 and subunit RPB10) [Sharma 2014]
Function in Phaeocystis globosa virus: DNA-dependent RNA polymerase (RNAP) genes are universal in microbes and conserved in giant viruses and may replace rDNA for identifying microbes [Sharma 2014]
Cloning in Phaeocystis globosa virus: RNAPsubunit 2, RNAP2, DNA and amino acid sequence determination and analysis, detailed phylogenetic analysis and tree. Reconstruction of putative ancestral RNAP2 from the genome of eukaryote Hydra magnipapillata and Phytophthora parasitica using viral RNAP2, detection of megaviruse DNAs that are integrated into eukaryote genomes and misclassified [Sharma 2014]
Application in Phaeocystis globosa virus: molecular biology (usage of enzyme RNAP to systematically decipher the black matter and identify giant viruses. As they lack ribosomal genes, these giant viruses are not part of the rDNA tree. A relevant alternative to rDNA for microbe identification are DNA-dependent RNA polymerase (RNAP) genes. They are more refractory to lateral gene transfers and usually present in a single copy in genomes, which avoids recombination and issues related to divergence between copies) [Sharma 2014]
Names used in Phaeocystis globosa virus: RNAP [Sharma 2014]; RNAP2 [Sharma 2014]

Protein in Phytophthora parasitica virus: studied in [Sharma 2014]
Function in Phytophthora parasitica virus: DNA-dependent RNA polymerase (RNAP) genes are universal in microbes and conserved in giant viruses and may replace rDNA for identifying microbes [Sharma 2014]
Cloning in Phytophthora parasitica virus: RNAPsubunit 2, RNAP2, DNA and amino acid sequence determination and analysis, detailed phylogenetic analysis and tree. Reconstruction of putative ancestral RNAP2 from the genome of eukaryote Hydra magnipapillata and Phytophthora parasitica using viral RNAP2, detection of megaviruse DNAs that are integrated into eukaryote genomes and misclassified [Sharma 2014]
Application in Phytophthora parasitica virus: molecular biology (usage of enzyme RNAP to systematically decipher the black matter and identify giant viruses. As they lack ribosomal genes, these giant viruses are not part of the rDNA tree. A relevant alternative to rDNA for microbe identification are DNA-dependent RNA polymerase (RNAP) genes. They are more refractory to lateral gene transfers and usually present in a single copy in genomes, which avoids recombination and issues related to divergence between copies) [Sharma 2014]
Names used in Phytophthora parasitica virus: RNAP [Sharma 2014]; RNAP2 [Sharma 2014]

References:
[de Mercoyrol 1992] de Mercoyrol, L.; Corda, Y.; Job, C.; Job, D. Accuracy of wheat-germ RNA polymerase II. General enzymatic properties and effect of template conformational transition from right-handed B-DNA to left-handed Z-DNA (1992), Eur. J. Biochem., 206, 49-58.
[Heidelbach 1992] Heidelbach, M.; Skladny, H.; Schairer, H.U. Purification of the DNA-dependent RNA polymerase from the myxobacterium Stigmatella aurantiaca (1992), J. Bacteriol., 174, 2733-2735.
[Palm 1993] Palm, P.; Schleper, C.; Arnold-Ammer, I.; Holz, I.; Meier, T.; Lottspeich, F.; Zillig, W. The DNA-dependent RNA-polymerase of Thermotoga maritima; characterisation of the enzyme and the DNA-sequence of the genes for the large subunits (1993), Nucleic Acids Res., 21, 4904-4908.
[Sadhukhan 1997] Sadhukhan, P.K.; Cgakraborty, A.K.; Dasgupta, A.; Majumder, H.K. Chromatographic separation of DNA dependent RNA polymerases and molecular properties of RNA polymerase II from a Leishmania spp (1997), Mol. Cell. Biochem., 171, 105-114.
[Klenk 1999] Klenk, H.P.; Meier, T.D.; Durovic, P.; Schwass, V.; Lottspeich, F.; Dennis, P.P.; Zillig, W. RNA Polymerase of Aquifex pyrophilus: Implications for the evolution of the bacterial rpoBC operon and extremely termophilic bacteria (1999), J. Mol. Evol., 48, 528-541.
[Martinez-Calvillo 2007] Martinez-Calvillo, S.; Saxena, A.; Green, A.; Leland, A.; Myler, P.J. Characterization of the RNA polymerase II and III complexes in Leishmania major (2007), Int. J. Parasitol., 37, 491-502.
[Klein-Marcuschamer 2009] Klein-Marcuschamer, D.; Santos, C.N.; Yu, H.; Stephanopoulos, G. Mutagenesis of the bacterial RNA polymerase alpha subunit for improvement of complex phenotypes (2009), Appl. Environ. Microbiol., 75, 2705-2711.
[Kawano 2009] Kawano, H.; Takahashi, H.; Abe, F.; Kato, C.; Horikoshi, K. Identification and characterization of two alternative sigma factors of RNA polymerase in the deep-sea piezophilic bacterium Shewanella violacea, strain DSS12 (2009), Biosci. Biotechnol. Biochem., 73, 200-202.
[Hirata 2009] Hirata, A.; Murakami, K.S. Archaeal RNA polymerase (2009), Curr. Opin. Struct. Biol., 19, 724-731.
[Paschal 2008] Paschal, B.M.; McReynolds, L.A.; Noren, C.J.; Nichols, N.M. RNA polymerases (2008), Curr. Protoc. Mol. Biol., Chapter 3, Unit3.8.
[Ardehali 2009] Ardehali, M.B.; Yao, J.; Adelman, K.; Fuda, N.J.; Petesch, S.J.; Webb, W.W.; Lis, J.T. Spt6 enhances the elongation rate of RNA polymerase II in vivo (2009), EMBO J., 28, 1067-1077.
[Tala 2009] Tala, A.; Wang, G.; Zemanova, M.; Okamoto, S.; Ochi, K.; Alifano, P. Activation of dormant bacterial genes by Nonomuraea sp. strain ATCC 39727 mutant-type RNA polymerase (2009), J. Bacteriol., 191, 805-814.
[Yin 2009] Yin, C.; Richter, U.; Boerner, T.; Weihe, A. Evolution of phage-type RNA polymerases in higher plants: characterization of the single phage-type RNA polymerase gene from Selaginella moellendorffii (2009), J. Mol. Evol., 68, 528-538.
[Cummins 2008] Cummins, D.; Doran, T.J.; Tyack, S.; Purcell, D.; Hammond, J. Identification and characterisation of the porcine 7SK RNA polymerase III promoter for short hairpin RNA expression (2008), J. RNAi Gene Silencing, 4, 289-294.
[Chen 2009] Chen, H.; Contreras, X.; Yamaguchi, Y.; Handa, H.; Peterlin, B.M.; Guo, S. Repression of RNA polymerase II elongation in vivo is critically dependent on the C-terminus of Spt5 (2009), PLoS ONE, 4, e6918.
[Kwapisz 2008] Kwapisz, M.; Beckouet, F.; Thuriaux, P. Early evolution of eukaryotic DNA-dependent RNA polymerases (2008), Trends Genet., 24, 211-215.
[Mani 2006] Mani, N.; Dupuy, B.; Sonenshein, A.L. Isolation of RNA polymerase from Clostridium difficile and characterization of glutamate dehydrogenase and rRNA gene promoters in vitro and in vivo (2006), J. Bacteriol., 188, 96-102.
[Ho 2014] Ho, T.H.; Hong, M.K.; Ngo, H.P.; Kang, L.W. Expression, crystallization and preliminary X-ray crystallographic analysis of DNA-directed RNA polymerase subunit L from Thermococcus onnurineus NA1 (2014), Acta Crystallogr. Sect. F, 70, 639-642.
[Sharma 2014] Sharma, V.; Colson, P.; Giorgi, R.; Pontarotti, P.; Raoult, D. DNA-dependent RNA polymerase detects hidden giant viruses in published databanks (2014), Genome Biol. Evol., 6, 1603-1610.
[Krawczyk 2013] Krawczyk, K.; Sawicki, J. The uneven rate of the molecular evolution of gene sequences of DNA-Dependent RNA polymerase I of the Genus Lamium L. (2013), Int. J. Mol. Sci., 14, 11376-11391.
[Lilic 2020] Lilic, M.; Chen, J.; Boyaci, H.; Braffman, N.; Hubin, E.A.; Herrmann, J.; Mueller, R.; Mooney, R.; Landick, R.; Darst, S.A.; Campbell, E.A. The antibiotic sorangicin A inhibits promoter DNA unwinding in a Mycobacterium tuberculosis rifampicin-resistant RNA polymerase (2020), Proc. Natl. Acad. Sci. USA, 117, 30423-30432 .